# Hemoglobin + Oxygen <=> Oxyhemoglobin
KEGG reaction R03682

## Equation
Hemoglobin + Oxygen <=> Oxyhemoglobin

## Compounds
Oxygen (C00007, O2)
Hemoglobin (C01708)
Oxyhemoglobin (C05781)

## Pathways
Porphyrin metabolism (map00860)
Metabolic pathways (map01100)
Biosynthesis of secondary metabolites (map01110)
